MNXR159408: 2-lysophosphatidylethanolamine O-acyl transferase (18:1(9Z)/18:3(6Z,9Z,12Z))

Reaction: Phosphatidylethanolamine(18:1(9Z)/18:3(6Z,9Z,12Z)) (MNXM1093881) + CoA (MNXM727276) = (6Z,9Z,12Z)-octadecatrienoyl-CoA (MNXM1104071) + 1-Oleoylglycerophosphoethanolamine (Delta 9) (MNXM9584)
Not balanced or not checked.
Compounds:
- Phosphatidylethanolamine(18:1(9Z)/18:3(6Z,9Z,12Z)) (MNXM1093881; biggM:pe1819Z183n6)
- CoA (MNXM727276; chebi:57287), C21H32N7O16P3S, charge -4, SMILES CC(C)(COP(=O)([O-])OP(=O)([O-])OC[C@H]1O[C@@H](N2C=NC3=C2N=CN=C3N)[C@H](O)[C@@H]1OP(=O)([O-])[O-])[C@@H](O)C(=O)NCCC(=O)NCCS
- (6Z,9Z,12Z)-octadecatrienoyl-CoA (MNXM1104071; chebi:57363), C39H60N7O17P3S, charge -4, SMILES CCCCC/C=C\C/C=C\C/C=C\CCCCC(=O)SCCNC(=O)CCNC(=O)[C@H](O)C(C)(C)COP(=O)([O-])OP(=O)([O-])OC[C@H]1O[C@@H](N2C=NC3=C2N=CN=C3N)[C@H](O)[C@@H]1OP(=O)([O-])[O-]
- 1-Oleoylglycerophosphoethanolamine (Delta 9) (MNXM9584; biggM:peole_hs), C23H46NO7P, charge 0, SMILES CCCCCCCC/C=C/CCCCCCCC(=O)OCC(O)COP(=O)(O)OCCN

The same reaction in each source database:
- BiGG LPEAT_OLE_GLNA_sn2_c (2-lysophosphatidylethanolamine O-acyl transferase (18:1(9Z)/18:3(6Z,9Z,12Z))): Coenzyme A + Phosphatidylethanolamine(18:1(9Z)/18:3(6Z,9Z,12Z)) = Gamma-linolenoyl-CoA + 1-Acyl-sn-glycero-3-phosphoethanolamine (n-C18:1)
